# IG;LILR
Organism: Homo sapiens
Source: Almen2009, classes

Members (6):
IGSF1, LILRA2, LILRA3, LILRA4, LILRA5, LILRB5